MSNP1 (Homo sapiens): relations recorded in Comparative Toxicogenomics Database

MSNP1 is affected by aristolochic acid A [PMID 33212167].